Decreased retinoic acid (RA) synthesis leads to Decreased plasma RA level
Key event relationship 1916, AOP-Wiki
Upstream event: Decreased retinoic acid (RA) synthesis
Downstream event: Decreased plasma RA level

Part of:
- Inhibition of retinaldehyde dehydrogenase leads to population decline (AOP 297)